Typical MetaCyc pathway
The MetaCyc database of metabolic pathways and enzymes - a 2019 update. Ron Caspi, et al. Nucleic Acids Res. 2020 Jan 8;48(D1):D445-D453. PMC6943030, F1

A typical MetaCyc pathway. A short pathway was selected for this figure; the average number of metabolites in a MetaCyc pathway is 13, with the largest pathway containing 244 metabolites. The green captions are links to the upstream and downstream pathways that produce the inputs and outputs for this pathway. Enzymes are labeled in ochre, genes are labeled in purple and compounds are labeled in red. When available, EC numbers are shown next to reactions. Each item in a pathway diagram is a clickable hyperlink to a dedicated page for that item. Below each pathway is a summary and additional information such as the pathway’s taxonomic range, some taxa known to possess it, the pathway’s position within the pathway ontology, and potential pathway variants (not shown).
